# SITS
Type: synthetic organic

Targets:
- CaCC [ANO1] (inhibitor, inhibition, non-selective; human)
- Maxi Cl- (channel blocker, non-selective; human)